MNXR167072: reaction in the MetaNetX namespace

Reaction: (9Z)-hexadecenoate + ethanolamine = N-(9Z-hexadecenoyl) ethanolamine + H2O
Mass and charge balanced.
Compounds:
- (9Z)-hexadecenoate (MNXM1107900; chebi:32372), C16H29O2, charge -1, SMILES CCCCCC/C=C\CCCCCCCC(=O)[O-]
- ethanolamine (MNXM218; chebi:57603), C2H8NO, charge 1, SMILES [NH3+]CCO
- N-(9Z-hexadecenoyl) ethanolamine (MNXM67518; chebi:71465), C18H35NO2, charge 0, SMILES CCCCCC/C=C\CCCCCCCC(=O)NCCO
- H2O (WATER; mnx:WATER), H2O, charge 0, SMILES [H]O[H]

The same reaction in each source database:
- Rhea 35563: N-(9Z-hexadecenoyl) ethanolamine + H2O = (9Z)-hexadecenoate + ethanolamine
